LIPI (lipase, member I)
Signalling relations curated in SPIKE. Organism: Homo sapiens.

- Upstream: ATM regulates (effect not stated) LIPI by phosphorylation [Matsuoka 2007, PMID 17525332]